PAP-associated domain-containing protein 5 (gene PAPD5, UniProt Q8NDF8, HMDBP11872, locus 16q12.1); also called Terminal uridylyltransferase 3, Topoisomerase-related function protein 4-2, TUTase 3, TRF4-2

Organism: Homo sapiens
EC: 2.7.7.19, 2.7.7.-
Specific function: Plays a role in replication-dependent histone mRNA degradation. May be involved in the terminal uridylation of mature histone mRNAs before their degradation is initiated. DNA polymerase, probably involved in DNA repair. May play a role in sister chromatid cohesion.

Reactions
Deoxynucleoside triphosphate + DNA(n) = Pyrophosphate + DNA(n + 1) (experimental data)

Associated metabolites
Pyrophosphate

Gene Ontology
Biological process: histone mRNA catabolic process; mitosis; cell division; DNA replication
Cellular component: cytoplasm; nucleus
Molecular function: DNA-directed DNA polymerase activity; metal ion binding; DNA binding